Relations of Homo sapiens FARSB in HumanCyc, through Pathway Commons
Pathway Commons derived these pairs by rule from the database's reactions. Any PMIDs belong to those reactions, and may not test the pair.

FARSB catalyses a step that follows the step catalysed by KYAT1 [PMID 7883047]; SLC3A2; SLC7A5.
FARSB catalyses a step that precedes the step catalysed by AK1; AK2 [PMID 5484814, 6182143, 11858721]; AK3; AK4; AK5 [PMID 10215863]; AK7; AK8; AMPD1 [PMID 1429593, 9857047, 11858721]; AMPD2 [PMID 1429593, 7646062, 9857047, 11858721, 15646034]; AMPD3 [PMID 1429593, 9857047, 11858721]; NT5C1A [PMID 8967393, 11133996]; NT5C1B [PMID 11690631, 11858721, 12750059]; NT5C2; NT5C3A; NT5E.